RHEA:83899: N-methyl-L-proline + NAD(+) + H2O = L-proline + formaldehyde + NADH + H(+)

Left side:
- N-methyl-L-proline [N-methylproline zwitterion]: CHEBI:133743; formula C6H11NO2, charge 0; SMILES C[NH+]1CCC[C@H]1C(=O)[O-]
- NAD(+) [NAD(1−)]: CHEBI:57540; formula C21H26N7O14P2, charge -1; SMILES NC(=O)c1ccc[n+]([C@@H]2O[C@H](COP(=O)([O-])OP(=O)([O-])OC[C@H]3O[C@@H](n4cnc5c(N)ncnc54)[C@H](O)[C@@H]3O)[C@@H](O)[C@H]2O)c1
- H2O [water]: CHEBI:15377; formula H2O, charge 0; SMILES O
Right side:
- L-proline [L-proline zwitterion]: CHEBI:60039; formula C5H9NO2, charge 0; SMILES O=C([O-])[C@@H]1CCC[NH2+]1
- formaldehyde: CHEBI:16842; formula CH2O, charge 0; SMILES C=O
- NADH [NADH(2−)]: CHEBI:57945; formula C21H27N7O14P2, charge -2; SMILES NC(=O)C1=CN([C@@H]2O[C@H](COP(=O)([O-])OP(=O)([O-])OC[C@H]3O[C@@H](n4cnc5c(N)ncnc54)[C@H](O)[C@@H]3O)[C@@H](O)[C@H]2O)C=CC1
- H(+) [hydron]: CHEBI:15378; formula H, charge 1; SMILES [H+]
Reaction SMILES (left to right): C[NH+]1CCC[C@H]1C(=O)[O-].NC(=O)C1=CC=C[N+]([C@@H]2O[C@H](COP(=O)([O-])OP(=O)([O-])OC[C@H]3O[C@@H](N4C=NC5=C4N=CN=C5N)[C@H](O)[C@@H]3O)[C@@H](O)[C@H]2O)=C1.[H]O[H]>>O=C([O-])[C@@H]1CCC[NH2+]1.[H]C([H])=O.NC(=O)C1=CN([C@@H]2O[C@H](COP(=O)([O-])OP(=O)([O-])OC[C@H]3O[C@@H](N4C=NC5=C4N=CN=C5N)[C@H](O)[C@@H]3O)[C@@H](O)[C@H]2O)C=CC1.[H+]
Status: approved, chemically balanced.

Enzymes curated in Swiss-Prot (2 proteins, 2 organisms):
- Caballeronia cordobensis (Burkholderia cordobensis): BRPE67_CCDS01850, Multifunctional alkene reductase/demethylase OYE (P0DXY1; experimental; PMID:39867842)
- Rhizobium meliloti (strain 1021) (Ensifer meliloti) (Sinorhizobium meliloti): stcD, Probable N-methylproline demethylase (O87278; curator inference; PMID:9758825)

Literature: PMID:39867842
